MNXR196005: 5-O-caffeoylshikimic acid:shikimate hydroxycinnamoyltransferase

Reaction: (E)-caffeoyl-CoA + shikimate = 5-O-[(E)-caffeoyl]-shikimate + CoA
Mass and charge balanced.
Compounds:
- (E)-caffeoyl-CoA (MNXM1369521; chebi:87136), C30H38N7O19P3S, charge -4, SMILES CC(C)(COP(=O)([O-])OP(=O)([O-])OC[C@H]1O[C@@H](N2C=NC3=C2N=CN=C3N)[C@H](O)[C@@H]1OP(=O)([O-])[O-])[C@@H](O)C(=O)NCCC(=O)NCCSC(=O)/C=C/C1=CC=C(O)C(O)=C1
- shikimate (MNXM602; chebi:36208), C7H9O5, charge -1, SMILES O=C([O-])C1=C[C@@H](O)[C@@H](O)[C@H](O)C1
- 5-O-[(E)-caffeoyl]-shikimate (MNXM4499; chebi:91005), C16H15O8, charge -1, SMILES O=C(/C=C/C1=CC=C(O)C(O)=C1)O[C@@H]1CC(C(=O)[O-])=C[C@@H](O)[C@H]1O
- CoA (MNXM727276; chebi:57287), C21H32N7O16P3S, charge -4, SMILES CC(C)(COP(=O)([O-])OP(=O)([O-])OC[C@H]1O[C@@H](N2C=NC3=C2N=CN=C3N)[C@H](O)[C@@H]1OP(=O)([O-])[O-])[C@@H](O)C(=O)NCCC(=O)NCCS
EC numbers: 2.3.1; 2.3.1.133 (shikimate O-hydroxycinnamoyltransferase); 3.1.2.-

The same reaction in each source database:
- KEGG R07433 (5-O-caffeoylshikimic acid:shikimate hydroxycinnamoyltransferase): 5-O-Caffeoylshikimic acid + CoA <=> Caffeoyl-CoA + Shikimate
- MetaCyc RXN-2621: 5-O-caffeoylshikimate + coenzyme A => (E)-caffeoyl-CoA + shikimate
- ModelSEED rxn05137 (5-O-caffeoylshikimic acid:shikimate hydroxycinnamoyltransferase; R07433): CoA + 5-O-Caffeoylshikimic acid = Caffeoyl-CoA + Shikimate
- ModelSEED rxn23803 (RXN-2621.c): CoA + caffeoylshikimate = Caffeoyl-CoA + Shikimate
- ModelSEED rxn32511 (5-O-caffeoylshikimic acid:shikimate hydroxycinnamoyltransferase; rxn1114_r): CoA + 5-O-Caffeoylshikimic acid = Caffeoyl-CoA + Shikimate
- ModelSEED rxn32512 (5-O-caffeoylshikimic acid:shikimate hydroxycinnamoyltransferase; rxn1114_p): CoA + 5-O-Caffeoylshikimic acid = Caffeoyl-CoA + Shikimate
- ModelSEED rxn32513 (5-O-caffeoylshikimic acid:shikimate hydroxycinnamoyltransferase; rxn1114_m): CoA + 5-O-Caffeoylshikimic acid = Caffeoyl-CoA + Shikimate
